Organism: Homo sapiens

Transport
L-Amino acid: Cytosol => Extracellular Space; Sodium: Cytosol => Extracellular Space; transporter in Cell Membrane

Function
Sodium-dependent amino acid transporter. Mediates electrogenic symport of neutral amino acids and sodium ions. Has a broad specificity, with a preference for Ala, followed by His, Cys, Asn, Ser, Gly, Val, Thr, Gln and Met. May mediate sodium- independent transport of cationic amino acids, such as Arg and Lys. Amino acid uptake is pH-dependent, with low transport activities at pH 6.5, intermediate at pH 7.0 and highest between pH 7.5 and 8.5

Enzyme or complex: Sodium-coupled neutral amino acid transporter 4 (SLC38A4, UniProt Q969I6)